# MUC13
Organism: Homo sapiens
Identifier: Q9H3R2
Protein name: Mucin-13

Regulation collected from pathway and interaction resources:
- AR (Androgen receptor) regulates transcription of MUC13 [HTRIdb; PMID 20610535]
- hsa-miR-132 targets the mRNA of MUC13 [miRTarBase; PMID 28339011]

Intercellular roles and location: cell surface, ecm, intracellular, plasma membrane, plasma membrane transmembrane, secreted, transmembrane